Organism: Homo sapiens

Steps (the source gives no order; links and order are inferred where one step's product is used by another):

Step 1
Reaction: AS160 (TBC1D4) -> AS160 (TBC1D4) {inactive, O-phospho-L-serine at 318, O-phospho-L-serine at 570, O-phospho-L-serine at 588, O-phospho-L-threonine at 642, O-phospho-L-threonine at 751}
Catalyst: Akt1 {active, O-phospho-L-threonine at 308, O-phospho-L-serine at 473} [plasma membrane]
PMID: 11994271, 15616009, 12637568
Followed by: step 2, step 4

Step 2: Complex assembly
Reaction: CaM/Ca2+ + AS160 (TBC1D4) {inactive, O-phospho-L-serine at 318, O-phospho-L-serine at 570, O-phospho-L-serine at 588, O-phospho-L-threonine at 642, O-phospho-L-threonine at 751} -> AS160/CaM/Ca2+
Where:
  CaM/Ca2+ = complex of Ca2+, CaM
  AS160/CaM/Ca2+ = complex of AS160 (TBC1D4) {inactive}, Ca2+, CaM
PMID: 16055084
Followed by: step 3

Step 3: Complex assembly
Reaction: Insulin responsive Vesicles -> GLUT4 (SLC2A4) [plasma membrane]
Catalyst: SNARE/Synip [Golgi to ER transport vesicle membrane] | TC10/GTP/CIP4/Exocyst {active} [membrane raft] | AS160/CaM/Ca2+
Where:
  Insulin responsive Vesicles = complex of GLUT4 (SLC2A4), IRAP (LNPEP), VAMP2
  SNARE/Synip = complex of Synip (STXBP4), v-SNARE (YKT6), VAMP2 {active}, Syntaxin-4 (STX4)
  TC10/GTP/CIP4/Exocyst {active} = complex of CIP4 (TRIP10), TC10 (RHOQ), Exocyst, GTP
PMID: 9267469, 11001060, 11997497, 10394363, 11102509, 11309621
Followed by: step 12

Step 4: Complex assembly
Reaction: 14-3-3 family + AS160 (TBC1D4) {inactive, O-phospho-L-serine at 318, O-phospho-L-serine at 570, O-phospho-L-serine at 588, O-phospho-L-threonine at 642, O-phospho-L-threonine at 751} -> AS160/14-3-3 {form 2}
Where:
  14-3-3 family = any of YWHAH, YWHAZ, YWHAQ, YWHAS (SFN), 14-3-3 E (YWHAE), YWHAG, YWHAB
  AS160/14-3-3 {form 2} = complex of AS160 (TBC1D4) {inactive, O-phospho-L-serine at 318, O-phospho-L-serine at 570, O-phospho-L-serine at 588, O-phospho-L-threonine at 642, O-phospho-L-threonine at 751}, 14-3-3 family
PMID: 16880201

Step 5
Reaction: GSK3beta -> GSK3beta {inactive, O-phospho-L-serine at 9}
Location: cytoplasm
Catalyst: AKT2 {active, O-phospho-L-threonine at 309, O-phospho-L-serine at 474} [plasma membrane]
PMID: 9712142
Followed by: step 8

Step 6: Complex assembly
Reaction: PP-1G (PPP1R3A) + PP1-C (PPP1CC) -> PP1-C/PP-1G
Catalyst: Insulin Receptor/Insulin {form 1}
Where:
  PP1-C/PP-1G = complex of PP-1G (PPP1R3A) {O-phospho-L-serine}, PP1-C (PPP1CC)
  Insulin Receptor/Insulin {form 1} = complex of insulin, 2 Insulin Receptor Alpha (INSR), 2 Insulin Receptor Beta (INSR) {active, O4'-phospho-L-tyrosine at 992, O4'-phospho-L-tyrosine at 999, O4'-phospho-L-tyrosine at 1011, O4'-phospho-L-tyrosine at 1185, O4'-phospho-L-tyrosine at 1189, O4'-phospho-L-tyrosine at 1190, O4'-phospho-L-tyrosine at 1355, O4'-phospho-L-tyrosine at 1361}
PMID: 8392229
Followed by: step 9

Step 7
Reaction: GSK3beta -> GSK3beta {inactive, O-phospho-L-serine at 9}
Location: cytoplasm
Catalyst: Akt1 {active, O-phospho-L-threonine at 308, O-phospho-L-serine at 473} [plasma membrane]
PMID: 9582355
Followed by: step 8

Step 8: Complex assembly
Reaction: PP1-C/PP-1G/Glycogen + GSK3beta {inactive, O-phospho-L-serine at 9} [cytoplasm] -> Glycogen
Where:
  PP1-C/PP-1G/Glycogen = complex of PP-1G (PPP1R3A) {O-phospho-L-serine}, PP1-C (PPP1CC), Glycogen
Followed by: step 9

Step 9
Reaction: Glycogen + PP1-C/PP-1G -> PP1-C/PP-1G/Glycogen
PMID: 2123524, 8392229
Followed by: step 8

Step 10: Complex assembly
Reaction: Insulin responsive Vesicles [cytoplasm] -> GLUT4 (SLC2A4) [plasma membrane]
Catalyst: AS160/14-3-3 {form 1}
Inhibited by: AS160 (TBC1D4)
Where:
  AS160/14-3-3 {form 1} = complex of AS160 (TBC1D4) {O-phospho-L-serine at 318, O-phospho-L-serine at 570, O-phospho-L-serine at 588, O-phospho-L-threonine at 642, O-phospho-L-threonine at 751}, 14-3-3 family
PMID: 16880201, 15254270, 16213228, 12637568, 17059388
Followed by: step 12

Step 11: Complex assembly
Reaction: Insulin responsive Vesicles -> GLUT4 (SLC2A4) [plasma membrane]
Catalyst: Atypical PKCs {active} [membrane raft]
Inhibited by: ASIP
Where:
  Atypical PKCs {active} = any of PKC iota (PRKCI), PKC zeta (PRKCZ)
PMID: 9819385, 10869347
Followed by: step 12

Step 12: Transport
Reaction: glucose -> glucose [intracellular]
Catalyst: GLUT4 (SLC2A4) [plasma membrane]

Step 13
Reaction: Glycogen Synthase (GYS1) -> Glycogen Synthase (GYS1) {inactive}
Catalyst: GSK3beta
PMID: 10364240, 8816781

Members (28): AKT1, AKT2, ASIP, GSK3B, GYS1, INS, INSR, LNPEP, P62158, PPP1CC, PPP1R3A, PRKCI, PRKCZ, RHOQ, SFN, SLC2A4, STX4, STXBP4, TBC1D4, TRIP10, VAMP2, YKT6, YWHAB, YWHAE, YWHAG, YWHAH, YWHAQ, YWHAZ

These steps make up the pathway: Insulin-mediated glucose transport
NCI-Nature Pathway Interaction Database insulin_glucose_pathway